bacA to bacF operon
Bacillus subtilis 168, SubtiWiki

Genes in order:
1. bacA (BSU_37740): anticapsin biosynthesis protein, prephenate decarboxylase
2. bacB (BSU_37730): oxidase
3. bacC (BSU_37720): dihydroanticapsin 7-dehydrogenase
4. bacD (BSU_37710): alanine-anticapsin ligase
5. bacE (BSU_37700): efflux protein for bacilysin excretion
6. bacF (BSU_37690): pyridoxal 5-phosphate-dependent stereospecific aminotransferase

Repressed by: abrB, codY, scoC
Sigma factor: sigA
